Fatty acid biosynthesis (lumped) in an organism that the file does not name
Subsystem of OptFlux repository model iCM925, a genome-scale metabolic model of an organism that the file does not name. It holds 9 reactions.

- acACP + 18 h + 6 malACP + 12 nadph => 6 ACP + 6 co2 + 6 h2o + myrsACP + 12 nadp in the cytoplasm. C140, no gene assigned.
- 1ag3p_CB + 0.12 c17cycACP + 0.05 c19cycACP + 0.19 hdACP + 0.03 myrsACP + 0.04 olACP + 0.54 palmACP + 0.03 stracp => ACP + pa_CB in the cytoplasm. AGAT2_CB, no gene assigned.
- 0.12 c17cycACP + 0.05 c19cycACP + glyc3p + 0.19 hdACP + 0.03 myrsACP + 0.04 olACP + 0.54 palmACP + 0.03 stracp => 1ag3p_CB + ACP in the cytoplasm. GAT1_CB, no gene assigned.
- acACP + 21 h + 7 malACP + 14 nadph => 7 ACP + 7 co2 + 7 h2o + 14 nadp + palmACP in the cytoplasm. C160, no gene assigned.
- acACP + 20 h + 7 malACP + 13 nadph => 7 ACP + 7 co2 + 7 h2o + hdACP + 13 nadp in the cytoplasm. C161, no gene assigned.
- amet + hdACP => ahcys + c17cycACP + h in the cytoplasm. C17CYC, no gene assigned.
- acACP + 24 h + 8 malACP + 16 nadph => 8 ACP + 8 co2 + 8 h2o + 16 nadp + stracp in the cytoplasm. C180, no gene assigned.
- acACP + 23 h + 8 malACP + 15 nadph => 8 ACP + 8 co2 + 8 h2o + 15 nadp + olACP in the cytoplasm. C181, no gene assigned.
- amet + olACP => ahcys + c19cycACP + h in the cytoplasm. C197CYC, no gene assigned.